Regulatory protein UhpC (uhpC, b3667, UniProt P09836)

Organism: Escherichia coli K-12 MG1655
General function: transmembrane transport
Specific function: UhpC is required for uhpT expression, it may act jointly with the UhpB signaling protein.

Gene Ontology:
Function: anion transport; carbohydrate transport; integral component of plasma membrane; intracellular; intrinsic component of plasma membrane; membrane; organophosphate:inorganic phosphate antiporter activity; phosphate ion homeostasis; phosphate ion transmembrane transport; phosphorelay signal transduction system; plasma membrane; transmembrane transport